otofb (ZFIN:ZDB-GENE-110406-5)
Organism: Danio rerio
Type: Gene Ontology causal activity model

Annotated activities:
- otofb acts causally upstream of or within response to auditory stimulus [genetic interaction: PMID 25582200]
- otofb acts causally upstream of or within neuromuscular process controlling balance [genetic interaction: PMID 25582200]